Organism: Homo sapiens
Source: HGNC, mainclass

Members (28):
- EHF, ELF1, ELF2, ELF3, ELF4, ELF5, ELK1, ELK3, ELK4, ERF, ERG, ETS1, ETS2, ETV1, ETV2, ETV3, ETV3L, ETV4, ETV5, ETV6, ETV7, FEV, FLI1, GABPA, SPDEF, SPI1, SPIB, SPIC

Category: ETS transcription factor family